Curated chemical-gene interactions, Comparative Toxicogenomics Database
Organism: Acyrthosiphon pisum

Effects on cell and tissue processes:
- the compound results in increased negative regulation of reproductive process, in Genitalia, Female (PMID 28837113)

Compound: Antimicrobial Cationic Peptides (MeSH D023181)
